SynGO synapse annotation of Abi1
Organism: Rattus norvegicus
Type: Gene Ontology causal activity model
Rationale: Figure 3, S3: overexpression of mEOS2-Abi1 in dissociated hippocampal neurons followed by super-resolution imaging showed localization to dendritic spine heads. "Live super-resolution intensity images and dual-color PALM/dSTORM experiments demonstrated that mEOS2-Nap1, like mEOS2-Abi1, was not localized at protruding tips, but also clustered into a single central domain having the same size and overlapping with PSD-95 (Fig 3D and E, Supplementary Figs S3 and S5).". Experimental description: "mEOS2-Abi1, mEOS2-Nap1, mEOS2-ArpC5A, mEOS2-CAAX, mEOS2-IRSp53, mEOS2-Rac1, mEOS2-Rac1-Q61L, mEOS2-Rac1-T17N and mEOS2-VASP were generated by PCR of the coding DNA sequence of the corresponding protein and inserted in the pcDNAm-FRT-PC-mESO2 blue at the FseI/AscI site. GFP-ArpC5A and GFP-Abi1 were generated by PCR of the coding DNA sequence of the corresponding protein and inserted in the pcDNAm-FRT-PC-GFP blue at the FseI/AscI site. The human FMNL2-mEOS2 construct was generated by replacing the GFP of the FMNL2-GFP (pEGFP-N1) (Block et al, 2012) by mEOS2 at the AgeI/NotI sites, and mEOS2 fragment was obtained by PCR on PrSet-A mEOS2 (Addgene)." Species used for mEOS2-Abi1 construct is not mentioned, but sequence homology between ABI_RAT and ABI_HUMAN is very high anyway (98.74%)
Gene products: Abi1

Annotated activities:
1. activity of Abi1 [cell-based assay, over expression analysis, super-resolution microscopy: PMID 25293574]
   occurs in: postsynaptic density (part of glutamatergic synapse (part of hippocampal formation)) [PMID 25293574]